Subunit: PTPRC
Organism: Homo sapiens

Complexes listed under this subunit:
PTPRC x2 [PDB; PDB:5fn7, PDB:5fmv]